# FCAMR
Organism: Homo sapiens
Identifier: Q8WWV6
Protein name: High affinity immunoglobulin alpha and immunoglobulin mu Fc receptor

Regulation collected from pathway and interaction resources:
NRG1 (Pro-neuregulin-1, membrane-bound isoform) acts on FCAMR [Cellinker, Wojtowicz2020; PMID 32822567]

Intercellular roles and location: adhesion, cell adhesion, cell surface, intracellular, plasma membrane, plasma membrane transmembrane, receptor, transmembrane